Organism: Homo sapiens
Type: enzyme
EC: 2.3.1.13
General function: Involved in glycine N-acyltransferase activity
Specific function: Acyltransferase which transfers the acyl group to the N- terminus of glycine
Domains: Gly_acyl_tr_C (PF08444), Gly_acyl_tr_N (PF06021)

## Associated metabolites
3a,7b,12a-Trihydroxyoxocholanyl-Glycine; 2-Methylbutyrylglycine; 2-Furoylglycine; 3-Methylcrotonylglycine; Deoxycholic acid glycine conjugate; Chenodeoxycholic acid glycine conjugate; Isovalerylglycine; Lithocholic acid glycine conjugate; Hexanoylglycine; Isobutyrylglycine; Hydroxyphenylacetylglycine; Propionylglycine; N-Butyrylglycine; Phenylacetylglycine; Capryloylglycine; Phenylpropionylglycine; Vinylacetylglycine; Valerylglycine; Suberylglycine; Tiglylglycine; N-Acryloylglycine; 3-Phenylpropionylglycine; N-[(3a,5b,7b)-7-hydroxy-24-oxo-3-(sulfooxy)cholan-24-yl]-Glycine; N-[(3a,5b,7a)-3-hydroxy-24-oxo-7-(sulfooxy)cholan-24-yl]-Glycine; Sulfolithocholylglycine; N-[(3a,5b,7a,12a)-3,12-dihydroxy-24-oxo-7-(sulfooxy)cholan-24-yl]-Glycine; N-[(3a,5b,7a,12a)-3,7-dihydroxy-24-oxo-12-(sulfooxy)cholan-24-yl]-Glycine; Glycocholic acid; Glycoursodeoxycholic acid; Salicyluric acid; Hippuric acid; Methyl hippurate; 4-Aminohippuric acid; 3-Hydroxyhippuric acid; Nicotinuric acid; Glutarylglycine

## Gene Ontology
Component: mitochondrion; organelle; membrane-bounded organelle; intracellular membrane-bounded organelle
Function: glycine n-acyltransferase activity; catalytic activity; n-acyltransferase activity; acyltransferase activity; transferase activity, transferring acyl groups other than amino-acyl groups; transferase activity, transferring acyl groups; transferase activity

## References
PMID 14574404, PMID 14702039

Protein: Glycine N-acyltransferase-like protein 3 (gene GLYATL3, UniProt Q5SZD4, HMDBP07352, locus 6p12.3)